bisphenol A
Gadus morhua, Comparative Toxicogenomics Database, MeSH C006780

Bisphenol A results in decreased expression of mRNA:
- CYP2C33, CYP3C1 (PMID 19167021)

Bisphenol A results in increased secretion of protein:
- VTG3 (PMID 39087390)

Bisphenol A results in increased expression of protein:
- ZRP (PMID 16621060)
